# adenylyl cyclase complex
Organism: Saccharomyces cerevisiae S288C
Source: CYC2008 curated catalogue

Subunits:
1. CYR1
2. SRV2

Method: Affinity Capture-Western
References: PMID 2455217